lysophospholipase activity enabled by enpp2 and enpp2l (D.rerio)
GO-CAM causal activity model. Organism: Danio rerio.
Gene products: enpp2, enpp2l

Activities:
1. phosphatidylcholine lysophospholipase A1 activity, enabled by enpp2 [direct assay: PMID 30629186]

2. phosphatidylcholine lysophospholipase A1 activity, enabled by enpp2l [direct assay: PMID 30629186]